COA in an organism that the file does not name
Subsystem of OptFlux repository model iBif452, a genome-scale metabolic model of an organism that the file does not name. It holds 8 reactions and 7 genes.

- H+ + NADPH_C21H30N7O17P3 + 2-Dehydropantoate_C6H10O4 => NADP+_C21H28N7O17P3 + (R)-Pantoate_C6H12O4 in the cytosol. 2-dehydropantoate 2-reductase (EC 1.1.1.169), encoded by BIFADO_00809.
- ATP_C10H16N5O13P3 + NAD+_C21H27N7O14P2 <=> ADP_C10H15N5O10P2 + H+ + NADP+_C21H28N7O17P3 in the cytosol. NAD kinase (EC 2.7.1.23), encoded by BIFADO_01939.
- ATP_C10H16N5O13P3 + (R)-Pantothenate_C9H17NO5 => ADP_C10H15N5O10P2 + H+ + D-4'-Phosphopantothenate_C9H18NO8P in the cytosol. pantothenate kinase (EC 2.7.1.33), encoded by BIFADO_00771.
- L-Cysteine_C3H7NO2S + CTP_C9H16N3O14P3 + D-4'-Phosphopantothenate_C9H18NO8P => H+ + Diphosphate_H4O7P2 + CMP_C9H14N3O8P + N-((R)-4-Phosphopantothenoyl)-L-cysteine_C12H23N2O9PS in the cytosol. phosphopantothenate-cysteine ligase (EC 6.3.2.5), encoded by BIFADO_00772.
- H+ + N-((R)-4-Phosphopantothenoyl)-L-cysteine_C12H23N2O9PS => CO2_CO2 + Pantetheine 4'-phosphate_C11H23N2O7PS in the cytosol. phosphopantothenoylcysteine decarboxylase (EC 4.1.1.36), encoded by BIFADO_00772.
- ATP_C10H16N5O13P3 + H+ + Pantetheine 4'-phosphate_C11H23N2O7PS => Diphosphate_H4O7P2 + Dephospho-CoA_C21H35N7O13P2S in the cytosol. pantetheine-phosphate adenylyltransferase (EC 2.7.7.3), encoded by BIFADO_00450.
- ATP_C10H16N5O13P3 + Dephospho-CoA_C21H35N7O13P2S => ADP_C10H15N5O10P2 + H+ + Coenzyme A_C21H36N7O16P3S in the cytosol. dephospho-CoA kinase (EC 2.7.1.24), encoded by BIFADO_01345.
- Coenzyme A_C21H36N7O16P3S + apoprotein [acyl carrier protein]_RHO => H+ + Adenosine 3',5'-bisphosphate_C10H15N5O10P2 + acyl carrier protein_C11H21N2O7PRS in the cytosol. acyl-carrier protein synthase (EC 2.7.8.7), encoded by BIFADO_00491.

Genes: BIFADO_00809, BIFADO_00771, BIFADO_00772, BIFADO_00450, BIFADO_01345, BIFADO_00491, BIFADO_01939